Reaction: C-terminal L-alpha-aminoacyl-L-glutamyl-[tubulin] + H2O = C-terminal L-alpha-aminoacyl-[tubulin] + L-glutamate
Not balanced or not checked.

The same reaction in each source database:
- Rhea: C-terminal L-alpha-aminoacyl-L-glutamyl-[tubulin] + H2O = C-terminal L-alpha-aminoacyl-[tubulin] + L-glutamate

Names: tubulin-glutamate carboxypeptidase
EC numbers: 3.4.17.24 (tubulin-glutamate carboxypeptidase)
Source identifiers: Rhea 63796
MetaNetX MNXR194148
